enviPath rule bt0020-1610: terminal Alkyne > Aldehyde

SMIRKS Representation
[H:3][C:1]#[C:2]>>[H:3][#6:1](-[#6:2])=O
Reactant SMARTS
[H:3][C:1]#[C:2]
Reactant Filter SMARTS
Product SMARTS
[H:3][#6:1](-[#6:2])=O
Product Filter SMARTS
Included in Composite Rules
bt0020
Scenarios
Reactions
Eawag BBD reaction r0591
Pathways
Acetylene
